Optimal velocity and safety of discontinuous conduction through the heterogeneous Purkinje-ventricular junction (CellML model, repository ModellingWebLab/weblab-fc)

Publication: PMID 19580741

This CellML model runs in both COR and PCEnv to reproduce the published results. The CellML model has been based on both the published paper and the original C Code the model was written in. Our thanks go to the authors Oleg and Philip for their help in curating the CellML model and getting it to reproduce their original results.
ABSTRACT: Slow and discontinuous wave conduction through non-uniform junctions in cardiac tissues is generally considered unsafe and pro-arrythmogenic. However, the relationships between tissue structure, wave conduction velocity and safety at such junctions are unknown. We develop a structurally and electrophysiologically detailed model of the canine Purkinje-ventricular junction (PVJ) and vary its heterogeneity parameters in order to determine such relationships. We show that neither very fast nor very slow conduction is safe, and there exists an optimal velocity providing the maximum safety factor of conduction through the junction. The resultant conduction time delay across the PVJ is a natural consequence of the electrophysiological and morphological differences between the Purkinje fibre and ventricular tissue. The delay allows the PVJ to accumulate and pass sufficient charge to excite the adjacent ventricular tissue, but is not long enough for the source-to-load mismatch at the junction to be enhanced over time. The observed relationships between the conduction velocity and safety factor can provide new insights into optimal conditions for wave propagation through non-uniform junctions between various cardiac tissues.
The original paper reference is cited below:
Optimal velocity and safety of discontinuous conduction through the heterogeneous Purkinje-ventricular junction, Oleg V. Aslanidi, Philip Stewart, Mark R. Boyett and Henggui Zhang, 2009, Biophysical Journal, volume 97, 20-39. PubMed ID: 19580741

Component membrane
  values: V = -83.4381 millivolt, stim_start = 100 millisecond, stim_end = 100000 millisecond, stim_period = 800 millisecond, stim_duration = 1 millisecond, stim_amplitude = -80 microA per microF
  i_stim = {stim_amplitude if time >= stim_start and time <= stim_end and time - stim_start - floor((time - stim_start) / stim_period) * stim_period <= stim_duration; otherwise 0}
  d(V)/dtime = -(i_tot + i_stim)
  i_tot = i_Na + i_Na_L + i_Ca_L + i_Ca_T + i_to_1 + i_to_2 + i_Kr + i_Ks + i_K1 + i_NaCa + i_NaK + i_Na_b + i_K_b + i_Ca_b + i_Cl_b + i_Ca_p + i_K_p
Component equilibrium_potentials
  values: r_NaK = 0.01833
  E_Na = R * T / F * ln(Na_o / Na_i)
  E_K = R * T / F * ln(K_o / K_i)
  E_Ca = R * T / (2 * F) * ln(Ca_o / Ca_i)
  E_Cl = (-R) * T / F * ln(Cl_o / Cl_i)
  E_Ks = R * T / F * ln((K_o + r_NaK * Na_o) / (K_i + r_NaK * Na_i))
Component i_Na
  values: g_Na = 8 milliS per microF, shift_INa_inact = 0 millivolt, perc_reduced_inact_for_IpNa = 0
  i_Na = g_Na * m^3 * (0.8 * h + 0.2 * j) * (V - E_Na)
Component i_Na_m_gate
  values: m = 0.00200339
  alpha_m = 0.32 * (V + 47.13) / (1 - exp((-0.1) * (V + 47.13)))
  beta_m = 0.08 * exp((-V) / 11)
  m_infinity = alpha_m / (alpha_m + beta_m)
  tau_m = 1 / (alpha_m + beta_m)
  d(m)/dtime = (m_infinity - m) / tau_m
Component i_Na_h_gate
  values: h = 0.978639
  alpha_h = {0.135 * exp((V + 80 - shift_INa_inact) / (-6.8)) if V < -40; otherwise 0}
  beta_h = {3.56 * exp(0.079 * (V - shift_INa_inact)) + 310000 * exp(0.35 * (V - shift_INa_inact)) if V < -40; otherwise 1 / (0.13 * (1 + exp((V + 10.66 - shift_INa_inact) / (-11.1))))}
  h_infinity = alpha_h * (1 - perc_reduced_inact_for_IpNa / 100) / (alpha_h + beta_h) + perc_reduced_inact_for_IpNa / 100
  tau_h = 1 / (alpha_h + beta_h)
  d(h)/dtime = (h_infinity - h) / tau_h
Component i_Na_j_gate
  values: j = 0.0986645
  alpha_j = {((-127140) * exp(0.2444 * (V - shift_INa_inact)) - 3.474e-05 * exp((-0.04391) * (V - shift_INa_inact))) * (V + 37.78) / (1 + exp(0.311 * (V + 79.23 - shift_INa_inact))) if V < -40; otherwise 0}
  beta_j = {0.1212 * exp((-0.01052) * (V - shift_INa_inact)) / (1 + exp((-0.1378) * (V + 40.14 - shift_INa_inact))) if V < -40; otherwise 0.3 * exp((-2.535e-07) * (V - shift_INa_inact)) / (1 + exp((-0.1) * (V + 32 - shift_INa_inact)))}
  j_infinity = alpha_j * (1 - perc_reduced_inact_for_IpNa / 100) / (alpha_j + beta_j) + perc_reduced_inact_for_IpNa / 100
  tau_j = 1 / (alpha_j + beta_j)
  d(j)/dtime = (j_infinity - j) / tau_j
Component i_Na_L
  values: g_Na_L = 0.037375 milliS per microF
  i_Na_L = g_Na_L * m_L^3 * h_L * (V - E_Na)
Component i_Na_L_m_L_gate
  values: m_L = 0.00200339
  alpha_m_L = 0.32 * (V + 47.13) / (1 - exp((-0.1) * (V + 47.13)))
  beta_m_L = 0.08 * exp((-V) / 11)
  m_L_infinity = alpha_m_L / (alpha_m_L + beta_m_L)
  tau_m_L = 1 / (alpha_m_L + beta_m_L)
  d(m_L)/dtime = (m_L_infinity - m_L) / tau_m_L
Component i_Na_L_h_L_gate
  values: h_L = 0.894697
  h_L_infinity = 1 / (1 + exp((V + 69) / 6.1))
  tau_h_L = 175 + 125 / (1 + exp((-(V + 25)) / 6))
  d(h_L)/dtime = (h_L_infinity - h_L) / tau_h_L
Component i_Ca_L
  values: g_Ca_L = 0.339233, p_Ca = 0.000243 cm per second
  i_Ca_L = g_Ca_L * d * f * f2 * f_Ca * f_Ca2 * i_Ca_L_max
  i_Ca_L_max = 1 * p_Ca / Cm * z_Ca^2 * (V - 15) * F^2 / (R * T) * (gamma_Cai * Ca_r * exp(z_Ca * F * (V - 15) / (R * T)) - gamma_Cao * Ca_o) / (exp(z_Ca * F * (V - 15) / (R * T)) - 1)
Component i_Ca_L_d_gate
  values: d = 2.32222e-06
  d(d)/dtime = (d_infinity - d) / tau_d
  d_infinity = 1 / (1 + exp((-(V - 4)) / 6.74))
  tau_d = 0.59 + 0.8 * exp(0.052 * (V + 13)) / (1 + exp(0.132 * (V + 13)))
Component i_Ca_L_f_gate
  values: f = 0.998561
  d(f)/dtime = (f_infinity - f) / tau_f
  f_infinity = 1 / (1 + exp((V + 18) / 10))
  tau_f = 4 + 0.005 * (V - 2.5)^2
Component i_Ca_L_f2_gate
  values: f2 = 0.817344
  d(f2)/dtime = (f2_infinity - f2) / tau_f2
  f2_infinity = 1 / (1 + exp((V + 18) / 10))
  tau_f2 = 38 + 0.07 * (V - 18.6)^2
Component i_Ca_L_f_Ca_gate
  values: f_Ca = 0.961055
  d(f_Ca)/dtime = (f_Ca_infinity - f_Ca) / tau_f_Ca
  f_Ca_infinity = 0.3 / (1 - i_Ca_L / 0.05) + 0.55 / (1 + Ca_r / 0.003) + 0.15
  tau_f_Ca = 0.5 + 10 * 1 * Ca_MK_act / (1 * Ca_MK_act + km_Ca_MK) + 1 / (1 + Ca_r / 0.003)
Component i_Ca_L_f_Ca2_gate
  values: f_Ca2 = 0.868691
  d(f_Ca2)/dtime = (f_Ca2_infinity - f_Ca2) / tau_f_Ca2
  f_Ca2_infinity = 1 / (1 - i_Ca_L / 0.01)
  tau_f_Ca2 = 125 + 300 / (1 + exp((-i_Ca_L - 0.175) / 0.04))
Component i_Ca_T
  values: g_Ca_T = 0.13 milliS per microF
  i_Ca_T = g_Ca_T * b * g * (V - 50)
Component i_Ca_T_b_gate
  values: b = 0.000256394
  alpha_b = 1.068 * exp((V + 16.3) / 30)
  beta_b = 1.068 * exp((-(V + 16.3)) / 30)
  b_infinity = 1 / (1 + exp((-(V + 33)) / 6.1))
  tau_b = 1 / (alpha_b + beta_b)
  d(b)/dtime = (b_infinity - b) / tau_b
Component i_Ca_T_g_gate
  values: g = 0.972043
  alpha_g = 0.015 * exp((-(V + 71.7)) / 83.3)
  beta_g = 0.015 * exp((V + 71.7) / 15.4)
  g_infinity = 1 / (1 + exp((V + 60) / 6.6))
  tau_g = 1 / (alpha_g + beta_g)
  d(g)/dtime = (g_infinity - g) / tau_g
Component i_to_1
  values: g_to_1 = 0.141359 milliS per microF
  i_to_1 = g_to_1 * a * (0.8 * i + 0.2 * i2) * (V - E_K)
Component i_to_1_a_gate
  values: a = 0.000423873
  d(a)/dtime = (a_infinity - a) / tau_a
  alpha_a = 25 * exp((V - 76) / 20) / (1 + exp((V - 76) / 20))
  beta_a = 25 * exp((-(V + 54)) / 20) / (1 + exp((-(V + 54)) / 20))
  tau_a = 1 / (alpha_a + beta_a)
  a_infinity = alpha_a / (alpha_a + beta_a)
Component i_to_1_i_gate
  values: i = 0.999094
  d(i)/dtime = (i_infinity - i) / tau_i
  alpha_i = 0.03 / (1 + exp((V + 25) / 15))
  beta_i = 0.1 * exp((V - 40) / 15) / (1 + exp((V - 40) / 15))
  tau_i = 6 + 5 / (1 + exp((V - 16.5) / 10))
  i_infinity = alpha_i / (alpha_i + beta_i)
Component i_to_1_i2_gate
  values: i2 = 0.977737
  d(i2)/dtime = (i2_infinity - i2) / tau_i2
  alpha_i2 = 0.00442 / (1 + exp((V + 26) / 15))
  beta_i2 = 0.05 * exp((V - 10) / 15) / (1 + exp((V - 10) / 15))
  tau_i2 = 21.5 + 30 / (1 + exp((V - 25) / 10))
  i2_infinity = alpha_i2 / (alpha_i2 + beta_i2)
Component i_Kr
  values: g_Kr_max = 0.0400085 milliS per microF
  i_Kr = g_Kr * xr * rr_infinity * (V - E_K)
  g_Kr = g_Kr_max * sqrt(K_o / 5.4)
  rr_infinity = 1 / (1 + exp((V - 5.4) / 20.4))
Component i_Kr_xr_gate
  values: xr = 0.0708494
  d(xr)/dtime = (xr_infinity - xr) / tau_xr
  tau_xr = 900 / (1 + exp(V / 5)) + 100
  xr_infinity = 1 / (1 + exp((-(V + 0.085)) / 12.25))
Component i_Ks
  i_Ks = g_Ks * xs1 * xs2 * (V - E_Ks)
  g_Ks = 0.0525813 * (1 + 0.6 / (1 + (3.8e-05 / Ca_i)^1.4))
Component i_Ks_xs1_gate
  values: xs1 = 0.00117377
  d(xs1)/dtime = (xs1_infinity - xs1) / tau_xs1
  tau_xs1 = 1 / (7.61e-05 * (V + 44.6) / (1 - exp((-9.97) * (V + 44.6))) + 0.00036 * (V - 0.55) / (exp(0.128 * (V - 0.55)) - 1))
  xs1_infinity = 1 / (1 + exp((-(V - 9)) / 13.7))
Component i_Ks_xs2_gate
  values: xs2 = 0.00117944
  d(xs2)/dtime = (xs2_infinity - xs2) / tau_xs2
  tau_xs2 = 2 * 1 / (7.61e-05 * (V + 44.6) / (1 - exp((-9.97) * (V + 44.6))) + 0.00036 * (V - 0.55) / (exp(0.128 * (V - 0.55)) - 1))
  xs2_infinity = 1 / (1 + exp((-(V - 9)) / 13.7))
Component i_K1
  i_K1 = (g_K1 * xK1 + 0.004) * (V - E_K)
  g_K1 = 0.25 * sqrt(K_o / 5.4)
Component i_K1_xK1_gate
  xK1 = alpha_xK1 / (alpha_xK1 + beta_xK1)
  beta_xK1 = (0.49124 * exp(0.08032 * (V + 5.476 - E_K)) + exp(0.06175 * (V - (594.31 + E_K)))) / (1 + exp((-0.5143) * (V + 4.753 - E_K)))
  alpha_xK1 = 1.02 / (1 + exp(0.2385 * (V - (E_K + 59.215))))
Component i_K_p
  values: g_K_p = 0.00276 milliS per microF
  i_K_p = g_K_p * kp * (V - E_K)
  kp = 1 / (1 + exp((7.488 - V) / 5.98))
Component i_to_2
  values: p_Cl = 4e-07 cm per second, z_Cl = -1
  i_to_2 = 20 * i_to_2_max * a
  i_to_2_max = 1 * p_Cl / Cm * z_Cl^2 * V * F^2 / (R * T) * (Cl_i - Cl_o * exp((-z_Cl) * V * F / (R * T))) / (1 - exp((-z_Cl) * V * F / (R * T)))
Component i_to_2_a_gate
  values: a = 0.00149094, km_to_2 = 0.1502 millimolar
  d(a)/dtime = (a_infinity - a) / tau_a
  a_infinity = 1 / (1 + km_to_2 / Ca_r)
  tau_a = 1
Component i_NaCa
  values: X_NaCa = 0.4, i_NaCa_max = 4.5 microA per microF, km_Na_i_1 = 12.3 millimolar, km_Na_o = 87.5 millimolar, km_Ca_i = 0.0036 millimolar, km_Ca_o = 1.3 millimolar, km_Ca_act = 0.000125 millimolar, k_sat = 0.27
  i_NaCa = (X_NaCa * i_NaCa_max * Na_i^3 * Ca_o * exp(0.35 * F * V / (R * T)) - 1.5 * Na_o^3 * Ca_i * exp((-0.65) * F * V / (R * T))) / ((1 + (km_Ca_act / (1.5 * Ca_i))^2) * (1 + k_sat * exp((-0.65) * V * F / (R * T))) * (dNaCa_1 + dNaCa_2))
  dNaCa_1 = km_Ca_o * Na_i^3 + 1.5 * km_Na_o^3 * Ca_i + km_Na_i_1^3 * Ca_o * (1 + 1.5 * Ca_i / km_Ca_i)
  dNaCa_2 = km_Ca_i * Na_o^3 * (1 + Na_i / km_Na_i_1) + Na_i^3 * Ca_o + 1.5 * Na_o^3 * Ca_i
Component i_NaK
  values: g_NaK = 0.61875 microA per microF, km_Na_i_2 = 10 millimolar, km_K_o = 1.5 millimolar
  i_NaK = g_NaK * f_NaK * 1 / (1 + (km_Na_i_2 / Na_i)^2) * K_o / (K_o + km_K_o)
  f_NaK = 1 / (1 + 0.1245 * exp((-0.1) * F * V / (R * T)) + 0.0365 * sigma * exp((-F) * V / (R * T)))
  sigma = 1 / 7 * (exp(Na_o / 67.3) - 1)
Component i_Ca_p
  values: i_Ca_p_max = 0.0575 microA per microF, km_Ca_p = 0.0005 millimolar
  i_Ca_p = i_Ca_p_max * Ca_i / (km_Ca_p + Ca_i)
Component CT_K_Cl
  values: CT_K_Cl_max = 7.0756e-06 millimolar per millisecond
  CT_K_Cl = CT_K_Cl_max * (E_K - E_Cl) / (E_K + 87.8251 - E_Cl)
Component CT_Na_Cl
  values: CT_Na_Cl_max = 9.8443e-06 millimolar per millisecond
  CT_Na_Cl = CT_Na_Cl_max * (E_Na - E_Cl)^4 / ((E_Na - E_Cl)^4 + 87.8251^4)
Component background_currents
  values: g_Na_b = 0.0025 milliS per microF, g_K_b = 0.005 milliS per microF, p_Ca_b = 1.99508e-07 cm per second, g_Cl_b = 0.000225 milliS per microF
  i_Na_b = g_Na_b * (V - E_Na)
  i_K_b = g_K_b * (V - E_K)
  i_Cl_b = g_Cl_b * (V - E_Cl)
  i_Ca_b = 1 * p_Ca_b / Cm * z_Ca^2 * V * F^2 / (R * T) * (gamma_Cai * Ca_i * exp(z_Ca * V * F / (R * T)) - gamma_Cao * Ca_o) / (exp(z_Ca * V * F / (R * T)) - 1)
Component intracellular_ion_concentrations
  values: Na_i = 9.92716 millimolar, Cl_i = 18.9047 millimolar, K_i = 141.967 millimolar, conc_clamp = 1
  d(Na_i)/dtime = conc_clamp * ((-Cm) * (i_Na + i_Na_L + i_Na_b + 3 * i_NaK + 3 * i_NaCa) * a_cap / (Vol_myo * F) + CT_Na_Cl)
  d(K_i)/dtime = conc_clamp * ((-Cm) * (i_to_1 + i_K1 + i_Kr + i_Ks + i_K_p + i_K_b - 2 * i_NaK) * a_cap / (Vol_myo * F) + CT_K_Cl)
  d(Cl_i)/dtime = conc_clamp * ((-Cm) * (i_to_2 + i_Cl_b) * a_cap / (Vol_myo * F) + CT_Na_Cl + CT_K_Cl)
Component Ca_i
  values: Ca_i = 0.000223554 millimolar, km_TRPN = 0.0005 millimolar, km_CMDN = 0.00238 millimolar, TRPN_max = 0.07 millimolar, CMDN_max = 0.05 millimolar
  d(Ca_i)/dtime = (-b_myo) * (Cm * (i_Ca_b + i_Ca_p - 2 * i_NaCa) * a_cap / (2 * Vol_myo * F) + (q_up - q_leak) * Vol_nsr / Vol_myo - q_diff * Vol_ss / Vol_myo)
  CMDN = 2 * CMDN_max * Ca_i / (Ca_i + km_CMDN)^2
  TRPN = 2 * TRPN_max * Ca_i / (Ca_i + km_TRPN)^2
  b_myo = 1 / (1 + TRPN + CMDN)
Component Ca_MK_act
  values: km_Ca_MK = 0.15 millimolar, Ca_MK_trap = 8.78917e-06, alpha_Ca_MK = 0.05 per millisecond, beta_Ca_MK = 0.00068 per millisecond, Ca_MK_0 = 0.05
  Ca_MK_act = Ca_MK_bound + Ca_MK_trap
  d(Ca_MK_trap)/dtime = alpha_Ca_MK * Ca_MK_bound * (Ca_MK_bound + Ca_MK_trap) - beta_Ca_MK * Ca_MK_trap
  Ca_MK_bound = Ca_MK_0 * (1 - Ca_MK_trap) / (1 + km_Ca_MK / Ca_r)
Component Ca_NSR
  values: Ca_NSR = 1.21325 millimolar
  d(Ca_NSR)/dtime = q_up - (q_leak + q_tr * Vol_jsr / Vol_nsr)
Component Ca_JSR
  values: Ca_JSR = 1.14331 millimolar, CSQN_max = 10 millimolar, km_CSQN = 0.8 millimolar
  d(Ca_JSR)/dtime = (q_tr - q_rel) / (1 + CSQN_max * km_CSQN / (km_CSQN + Ca_JSR)^2)
Component Ca_r
  values: Ca_r = 0.000224181 millimolar, km_b_SR = 0.00087 millimolar, km_b_SL = 0.0087 millimolar, b_SR_max = 0.047 millimolar, b_SL_max = 1.124 millimolar, tau_ss = 0.2 millisecond
  d(Ca_r)/dtime = Ca_r_tot * ((-Cm) * i_Ca_L * a_cap / (Vol_ss * z_Ca * F) + q_rel * Vol_jsr / Vol_ss - q_diff)
  q_diff = (Ca_r - Ca_i) / tau_ss
  b_SL = 2 * b_SL_max * Ca_r / (Ca_r + km_b_SL)^2
  b_SR = 2 * b_SR_max * Ca_r / (Ca_r + km_b_SR)^2
  Ca_r_tot = 1 / (1 + b_SR + b_SL)
Component q_rel
  values: g_rel_max = 3000 per millisecond
  q_rel = g_rel * ro * ri * (Ca_JSR - Ca_r)
  g_rel = g_rel_max * vg
  vg = 1 / (1 + exp((g_Ca_L * i_Ca_L_max + 13) / 5))
Component q_rel_ri_gate
  values: ri = 0.780287, tau_Ca_MK_max = 10 millisecond
  d(ri)/dtime = (ri_infinity - ri) / tau_ri
  tau_ri = (350 - tau_Ca_MK) / (1 + exp((Ca_r - 0.003 + 0.003 * Ca_fac) / 0.0002)) + 3 + tau_Ca_MK
  ri_infinity = 1 / (1 + exp((Ca_r - 0.0004 + 0.002 * Ca_fac) / 2.5e-05))
  Ca_fac = 1 / (1 + exp((i_Ca_L + 0.05) / 0.015))
  tau_Ca_MK = tau_Ca_MK_max * 1 * Ca_MK_act / (km_Ca_MK + 1 * Ca_MK_act)
Component q_rel_ro_gate
  values: ro = 1.27857e-09, tau_ro = 3 millisecond
  d(ro)/dtime = (ro_infinity - ro) / tau_ro
  ro_infinity = ro_infinity_JSR * i_Ca_L^2 / (i_Ca_L^2 + 1)
  ro_infinity_JSR = Ca_JSR^1.9 / (Ca_JSR^1.9 + (49.28 * Ca_r / (Ca_r + 0.0028))^1.9)
Component q_leak
  values: q_leak_max = 0.004375 millimolar per millisecond, NSR_max = 15 millimolar
  q_leak = q_leak_max * Ca_NSR / NSR_max
Component q_up
  values: X_q_up = 0.5, q_up_max = 0.004375 millimolar per millisecond, dq_up_Ca_MK_max = 0.75, dkm_plb_max = 0.00017 millimolar, km_up = 0.00092 millimolar
  q_up = X_q_up * (dq_up_Ca_MK + 1) * q_up_max * Ca_i / (Ca_i + km_up - dkm_plb)
  dq_up_Ca_MK = dq_up_Ca_MK_max * Ca_MK_act * 1 / (km_Ca_MK + Ca_MK_act * 1)
  dkm_plb = dkm_plb_max * Ca_MK_act * 1 / (km_Ca_MK + Ca_MK_act * 1)
Component q_tr
  values: tau_tr = 120 millisecond
  q_tr = (Ca_NSR - Ca_JSR) / tau_tr
Component model_parameters
  values: Na_o = 140 millimolar, Ca_o = 1.8 millimolar, K_o = 5.4 millimolar, Cl_o = 100 millimolar, R = 8314 joule per kilomole kelvin, T = 310 kelvin, F = 96485 coulomb per mole, z_Ca = 2, gamma_Cai = 1, gamma_Cao = 0.341, Vol_cell = 0.3454 microlitre, radius = 0.0011 cm, length = 0.01 cm, rcg = 2, Cm = 1 microF per cm2
  a_geo = 2 * 3.14 * radius^2 + 2 * 3.14 * radius * length
  a_cap = rcg * a_geo
  Vol_myo = Vol_cell * 0.68
  Vol_nsr = Vol_cell * 0.0552
  Vol_jsr = Vol_cell * 0.0048
  Vol_ss = Vol_cell * 0.02